MNXR105194: EX vanlt LPAREN e RPAREN

Reaction: vanillate (MNXM982) [side 1] = vanillate (MNXM982) [side 2]
Mass and charge balanced. Transport between compartments.
Compounds:
- vanillate (MNXM982; chebi:16632), C8H7O4, charge -1, SMILES COC1=C(O)C=CC(C(=O)[O-])=C1

The same reaction in each source database:
- BiGG EX_vanlt_e (EX vanlt LPAREN e RPAREN): Vanillate [model boundary] = Vanillate [extracellular]
- BiGG VANLTtex (Vanillate transport via diffusion extracellular to periplasm): Vanillate [periplasm] = Vanillate [extracellular]
- ModelSEED rxn12818 (Vanillate transport via diffusion (extracellular to periplasm); VANLTtex; Vanillate transport via diffusion): Vanillate [inside] = Vanillate [outside]
